EC 2.7.8.42: Kdo2-lipid A phosphoethanolamine 7''-transferase (BRENDA)

Kanipes, M.; Lin, S.; Cotter, R.; Raetz, C. Ca2+-induced phosphoethanolamine transfer to the outer 3-deoxy-D-manno-octulosonic acid moiety of Escherichia coli. A novel membrane enzyme dependent upon phosphatidylethanolamine (2001), J. Biol. Chem., 276, 1156-1163.
Organisms: Escherichia coli
Protein: eptB (P37661)
Substrates and products: diacylphosphatidylethanolamine + alpha-D-Kdo-(2->4)-alpha-D-Kdo-(2->6)-lipid IVA -> diacylglycerol + 7-O-[2-aminoethoxy(hydroxy)phosphoryl]-alpha-D-Kdo-(2->4)-alpha-D-Kdo-(2->6)-lipid IVA (product: the phosphoethanolamine substituent is located on the outer Kdo moiety)
Expression: up-regulated (membranes from Escherichia coli grown on 5-50 mM CaCl2 contain a phosphoethanolamine transferase that uses the precursor Kdo2-[4*-32P]lipid IVA as an acceptor. Transferase is not present in membranes of Escherichia coli grown with 5 mM MgCl2, BaCl2, or ZnCl2)
Localisation: membrane (membranes from Escherichia coli grown on 5-50 mM CaCl2 contain a phosphoethanolamine transferase that uses the precursor Kdo2-[4*-32P]lipid IVA as an acceptor. Transferase is not present in membranes of Escherichia coli grown with 5 mM MgCl2, BaCl2, or ZnCl2)
pH optimum: 7.5 (assay at)
Temperature optimum: 30 °C (assay at)
Names used: eptB; phosphoethanolamine transferase

Reynolds, C.M.; Kalb, S.R.; Cotter, R.J.; Raetz, C.R. A phosphoethanolamine transferase specific for the outer 3-deoxy-D-manno-octulosonic acid residue of Escherichia coli lipopolysaccharide. Identification of the eptB gene and Ca2+ hypersensitivity of an eptB deletion mutant (2005), J. Biol. Chem., 280, 21202-21211.
Organisms: Escherichia coli
Protein: eptB (P37661)
Substrates and products: diacylphosphatidylethanolamine + alpha-D-Kdo-(2->4)-alpha-D-Kdo-(2->6)-lipid A -> diacylglycerol + 7-O-[2-aminoethoxy(hydroxy)phosphoryl]-alpha-D-Kdo-(2->4)-alpha-D-Kdo-(2->6)-lipid A (product: in the presence of Ca2+, enzyme transfers the phosphatidylethanolamine group. Stoichiometric amounts of diacylglycerol are generated during the transfer to Kdo2-lipid A)
Function: physiological function (a gene replacement mutant is hypersensitive to CaCl2 at 5 mM or higher)
Localisation: membrane (inner memebrane. Sequence predicts five trans-membrane segments within the N-terminal region)

Cullen, T.; Madsen, J.; Ivanov, P.; Brodbelt, J.; Trent, M. Characterization of unique modification of flagellar rod protein FlgG by Campylobacter jejuni lipid A phosphoethanolamine transferase, linking bacterial locomotion and antimicrobial peptide resistance (2012), J. Biol. Chem., 287, 3326-3336.
Organisms: Campylobacter jejuni
Protein: enzyme has a dual role in modifying the flagellar rod protein, FlgG, and the lipid A domain of Campylobacter jejuni lipooligosaccharide with a phosphoethanolamine residue
Function: physiological function (enzyme has a dual role in modifying the flagellar rod protein, FlgG, and the lipid A domain of Campylobacter jejuni lipooligosaccharide with a phosphoethanolamine residue. FlgG is modified with phosphoethanolamine at a single site, Thr75 by EptC and EptC is unable to modify other amino acids (e.g. serine and tyrosine). Defects in motility arise directly from the loss of phosphoethanolamine modification of FlgG)
Names used: lipid A phosphoethanolamine transferase

Moon, K.; Six, D.A.; Lee, H.J.; Raetz, C.R.; Gottesman, S. Complex transcriptional and post-transcriptional regulation of an enzyme for lipopolysaccharide modification (2013), Mol. Microbiol., 89, 52-64.
Organisms: Escherichia coli
Protein: eptB (P37661)
Function: metabolism (Hfq-dependent small RNA MgrR negatively regulates expression of EptB. Envelope stress response protein Sigma E has positively regulates EptB. The effects of Sigma E and deletion of MgrR on levels of EptB mRNA are independent, and the same 5' end is found in both cases. Sigma E acts directly at the level of transcription initiation for EptB, from the same start point as Sigma 70. When Sigma E is active, synthesis of EptB transcript may outstrip MgrR-dependent degradation. A second sRNA, ArcZ, also directly and negatively regulates EptB)
Expression: Hfq-dependent small RNA MgrR negatively regulates expression of EptB. Envelope stress response protein Sigma E has positively regulates EptB. The effects of Sigma E and deletion of MgrR on levels of EptB mRNA are independent, and the same 5? end is found in both cases. Sigma E acts directly at the level of transcription initiation for EptB, from the same start point as Sigma 70. When Sigma E is active, synthesis of EptB transcript may outstrip MgrR-dependent degradation. A second sRNA, ArcZ, also directly and negatively regulates EptB
Names used: eptB